Pentose phosphate pathway in Escherichia coli O6:H1 (strain CFT073 / ATCC 700928 / UPEC)

Class: Carbohydrate degradation

Sub-pathway: D-ribose 5-phosphate from D-ribulose 5-phosphate (non-oxidative stage)
Step 1 of 1: Ribose-5-phosphate isomerase A, gene rpiA (c3495), UniProt P0A7Z1, EC 5.3.1.6
  aldehydo-D-ribose 5-phosphate = D-ribulose 5-phosphate [RHEA:14657]
  Evidence for the pathway: by sequence model

Sub-pathway: D-glyceraldehyde 3-phosphate and beta-D-fructose 6-phosphate from D-ribose 5-phosphate and D-xylulose 5-phosphate (non-oxidative stage)
Step 2 of 3: Transaldolase A, gene talA (c2989), UniProt P0A868, EC 2.2.1.2
  D-sedoheptulose 7-phosphate + D-glyceraldehyde 3-phosphate = D-erythrose 4-phosphate + beta-D-fructose 6-phosphate [RHEA:17053]
  Location: Cytoplasm
  Evidence for the pathway: by sequence model
Step 2 of 3: Transaldolase B, gene talB (c0012), UniProt Q8FLD1, EC 2.2.1.2
  D-sedoheptulose 7-phosphate + D-glyceraldehyde 3-phosphate = D-erythrose 4-phosphate + beta-D-fructose 6-phosphate [RHEA:17053]
  Location: Cytoplasm
  Evidence for the pathway: by sequence model

Sub-pathway: D-ribulose 5-phosphate from D-glucose 6-phosphate (oxidative stage)
Step 1 of 3: Glucose-6-phosphate 1-dehydrogenase, gene zwf (c2265), UniProt P0AC54, EC 1.1.1.49
  D-glucose 6-phosphate + NADP(+) = 6-phospho-D-glucono-1,5-lactone + NADPH + H(+) [RHEA:15841]
  Evidence for the pathway: by sequence model
Step 2 of 3: 6-phosphogluconolactonase, gene pgl (c0844), UniProt Q8FJR2, EC 3.1.1.31
  6-phospho-D-glucono-1,5-lactone + H2O = 6-phospho-D-gluconate + H(+) [RHEA:12556]
  Function: Catalyzes the hydrolysis of 6-phosphogluconolactone to 6-phosphogluconate.
  Evidence for the pathway: by sequence model
